Signaling mediated by p38-alpha and p38-beta
Source: NCI Pathway Interaction Database, through Pathway Commons. Organism: Homo sapiens.
These relations were computed from reaction records, so a cited paper may support only one of the underlying steps.

Network:
- MAPK11 changes the state of MAPKAPK5 [PMID 9628874, 17254968, 18669648, 19690332, 20734105, 21983960 and 6 more]; MEF2A, MEF2C [PMID 9069290, 9858528, 9988769, 10330143, 10805738]; RPS6KA4, RPS6KA5 [PMID 9687510, 9792677, 9873047].
- MAPK14 changes the state of EIF4E [PMID 9155017, 12781867, 18056468, 18299328]; MAPKAPK5 [PMID 9628874, 17254968, 18669648, 19690332, 20734105, 21983960 and 6 more]; MEF2A [PMID 9069290, 9858528, 9988769, 10330143, 10805738, 10849446 and 22 more]; MEF2C [PMID 9069290, 9384584, 9858528, 9988769, 10330143, 10805738 and 1 more]; RPS6KA4 [PMID 9687510, 9792677, 9873047, 10806207, 17429437, 17495961 and 2 more]; RPS6KA5 [PMID 9687510, 9792677, 9873047, 14578350, 15133024, 15522277 and 10 more].
- MAPKAPK2 changes the state of HSPB1 [PMID 1332886, 1730670, 7750577, 8626550, 9628874, 10383393 and 136 more].
- MAPKAPK3 changes the state of HSPB1 [PMID 1332886, 1730670, 7750577, 8626550, 9628874, 10383393 and 121 more].
- MKNK1 changes the state of EIF4E [PMID 7782323, 9155017, 11154262, 11463832, 11606200, 11723111 and 43 more].
- MAPK11 controls phosphorylation of ATF2 [PMID 7535770, 7737129, 7737130, 7824938, 7839144, 10085140 and 80 more]; ATF6 [PMID 9685422]; CEBPB [PMID 9822687]; CREB1 [PMID 1545823, 8688081, 8887554, 9528766, 9687510, 9770464 and 10 more]; DDIT3 [PMID 8650547]; EIF4E [PMID 9155017]; ELK4 [PMID 9130707]; ESR1 [PMID 12138194]; GDI1 [PMID 11239470]; HSPB1 [PMID 1332886, 7750577, 8626550, 9628874]; KRT19, KRT8 [PMID 10362538]; MAPKAPK5 [PMID 9628874, 17254968, 18669648, 19690332, 20734105, 21983960 and 6 more]; MEF2A [PMID 9858528]; MEF2C [PMID 9069290, 9858528]; MITF [PMID 11792706]; PLA2G4A [PMID 8910365, 9468497, 10978317]; PPARGC1A [PMID 9374491, 10601328, 11481440, 11741533, 17099248, 19112161 and 1 more]; SLC9A1 [PMID 9776729, 11604491]; TP53 [PMID 10212189, 10747897, 17254968]; USF1 [PMID 11532965].
- MAPK14 controls phosphorylation of ATF2 [PMID 7535770, 7737129, 7737130, 7824938, 7839144, 9763608 and 84 more]; ATF6 [PMID 9685422, 24719451, 25135476, 27251275, 37239128]; CEBPB [PMID 9822687]; CREB1 [PMID 1545823, 8688081, 8887554, 9528766, 9687510, 9770464 and 10 more]; DDIT3 [PMID 8650547]; EIF4E [PMID 9155017]; ELK4 [PMID 9130707, 26028036]; ESR1 [PMID 7476978, 7491495, 8308015, 9528769, 10428798, 10949034 and 88 more]; GDI1 [PMID 11239470]; HSPB1 [PMID 1332886, 7750577, 8626550, 9628874, 22394512, 23186163 and 5 more]; KRT19 [PMID 10362538]; KRT8 [PMID 9211903, 10362538, 10623656, 11781324, 11788583, 15368451 and 25 more]; MAPKAPK5 [PMID 9628874, 17254968, 18669648, 19690332, 20734105, 21983960 and 6 more]; MEF2A [PMID 9858528, 10849446, 12586839, 12691662, 15340086, 16484498 and 18 more]; MEF2C [PMID 9069290, 9384584, 9858528, 26660426]; MITF [PMID 11792706]; PLA2G4A [PMID 7592775, 7782348, 8381049, 8761473, 8910365, 9468497 and 1 more]; PPARGC1A [PMID 9374491, 10601328, 11481440, 11741533, 17099248, 19112161 and 4 more]; SLC9A1 [PMID 9776729, 11604491, 18669648, 18701649, 20068231, 23602949 and 4 more]; TP53 [PMID 1406679, 8327466, 9363941, 9372954, 9733515, 9744860 and 452 more]; USF1 [PMID 11532965, 16622840, 19389701, 21873430].
- MAPKAPK2 controls phosphorylation of CREB1 [PMID 1545823, 2052361, 2573431, 7551568, 7608156, 7798217 and 138 more]; HSPB1 [PMID 1332886, 1730670, 7750577, 8626550, 9628874, 10383393 and 136 more].
- MAPKAPK3 controls phosphorylation of HSPB1 [PMID 1332886, 1730670, 7750577, 8626550, 9628874, 10383393 and 121 more].
- MAPKAPK5 controls phosphorylation of HSPB1 [PMID 1332886, 7750577, 7799959, 8626550, 9628874, 15577943 and 12 more].
- MKNK1 controls phosphorylation of EIF4E [PMID 7782323, 9155017, 11154262, 11463832, 11606200, 11723111 and 42 more]; PLA2G4A [PMID 8910365, 9468497, 10978317].
- RPS6KA4 controls phosphorylation of ATF1 [PMID 9687510, 11909979, 12414794]; CREB1 [PMID 1545823, 7798217, 7876182, 8552098, 8688081, 8887554 and 121 more]; EIF4EBP1 [PMID 11777913].
- RPS6KA5 controls phosphorylation of ATF1 [PMID 8887554, 9687510, 11335727, 11909979, 12414794, 12660819 and 11 more]; CREB1 [PMID 1545823, 2052361, 2573431, 7551568, 7608156, 7798217 and 137 more]; EIF4EBP1 [PMID 11777913].
- ATF2 controls expression of JUN [PMID 7737130, 8382609, 9436983, 12052888, 15068801, 16511568 and 2 more].
- MAPK11 controls expression of NOS2 [PMID 9647257]; PTGS2 [PMID 9582321].
- MAPK14 controls expression of NOS2 [PMID 9647257, 19549798]; PTGS2 [PMID 9582321, 19549798].
- Found in complexes with one another: HBP1, MAPK11.
- Found in complexes with one another: MAPK11, MAPKAPK2.
- Found in complexes with one another: MAPK11, MAPKAPK3.
- Found in complexes with one another: MAPK11, MKNK1.
- Found in complexes with one another: HBP1, MAPK14.
- Found in complexes with one another: MAPK14, MAPKAPK2.
- Found in complexes with one another: MAPK14, MAPKAPK3.
- Found in complexes with one another: MAPK14, MKNK1.
- Found in complexes with one another: ATF2, JUN [PMID 14681455, 20102225, 23661758, 28186491, 31799611].
- Found in complexes with one another: GDI1, RAB5A.

Genes (35): ATF1, ATF2, ATF6, CEBPB, CREB1, DDIT3, EIF4E, EIF4EBP1, ELK4, ESR1, GDI1, HBP1, HSPB1, JUN, KRT19, KRT8, MAPK11, MAPK14, MAPKAPK2, MAPKAPK3, MAPKAPK5, MEF2A, MEF2C, MITF, MKNK1, NOS2, PLA2G4A, PPARGC1A, PTGS2, RAB5A, RPS6KA4, RPS6KA5, SLC9A1, TP53, USF1